Organism: Homo sapiens
Source: OmniPath curated transcription factor targets

Targets, with the resources that list them (1):
- CDKN2A (cyclin dependent kinase inhibitor 2A): CollecTRI, DoRothEA, HTRI, HTRIdb; PMID 19340300

Transcription factor: ZNF653 (zinc finger protein 653)
